Reaction class: C4a-C5a:*-S2a:C2b+O4a-C2b+O5a
KEGG reaction class RC00566 (atom-type changes at the reaction centre, the different atoms and the matched atoms)

Substrate-product pairs
- p-Coumaroyl-CoA / 4-Hydroxycinnamyl aldehyde
- Caffeoyl-CoA / Caffeic aldehyde
- Feruloyl-CoA / Coniferyl aldehyde
- Sinapoyl-CoA / Sinapoyl aldehyde
- Cinnamoyl-CoA / Cinnamaldehyde
- 5-Hydroxyferuloyl-CoA / 5-Hydroxyconiferaldehyde

Reactions
- 4-Hydroxycinnamyl aldehyde + CoA + NADP+ <=> p-Coumaroyl-CoA + NADPH + H+ (R01615)
- Caffeic aldehyde + CoA + NADP+ <=> Caffeoyl-CoA + NADPH + H+ (R01941)
- Coniferyl aldehyde + CoA + NADP+ <=> Feruloyl-CoA + NADPH + H+ (R02193)
- Sinapoyl aldehyde + CoA + NADP+ <=> Sinapoyl-CoA + NADPH + H+ (R02220)
- Cinnamaldehyde + CoA + NADP+ <=> Cinnamoyl-CoA + NADPH + H+ (R02506)
- 5-Hydroxyferuloyl-CoA + NADPH + H+ <=> 5-Hydroxyconiferaldehyde + CoA + NADP+ (R06569)

Pathways
- Phenylpropanoid biosynthesis (rn00940)
- Metabolic pathways (rn01100)
- Biosynthesis of secondary metabolites (rn01110)

Orthologs
- cinnamoyl-CoA reductase [EC:1.2.1.44] (K09753)
